A human signalling or metabolic network element (an asterisk marks a variant)

## Definition
ATP1A1* -> Na+ -> (CACNA1D,CACNA1H) -> Ca2+ -> CALM -> CAMK -> CREB => CYP11B2 -> Aldosterone

## Steps
1. ATP1A1* leads to Na+ (Sodium cation).
2. Na+ activates (CACNA1D,CACNA1H).
3. (CACNA1D,CACNA1H) leads to Ca2+ (Calcium cation).
4. Ca2+ activates CALM (CALM1, CALM2, CALM3).
5. CALM activates CAMK (CAMK1, CAMK1D, CAMK1G, CAMK2A, CAMK2B, CAMK2D, CAMK2G, CAMK4).
6. CAMK activates CREB (CREB3, CREB1, ATF2, ATF6B, CREB3L4, ATF4, CREB3L2, CREB3L3, CREB3L1, CREB5).
7. CREB induces expression of CYP11B2.
8. CYP11B2 leads to Aldosterone.

## Variants
  476v1 (ATP1A1*)  ATP1A1 mutation

## Metabolites
  Sodium cation (C01330)
  Calcium cation (C00076)
  Aldosterone (C01780)

## Genes
  ATP1A1; ATPase Na+/K+ transporting subunit alpha 1 (GeneID 476)
  CACNA1D; calcium voltage-gated channel subunit alpha1 D (GeneID 776)
  CACNA1H; calcium voltage-gated channel subunit alpha1 H (GeneID 8912)
  CALM1; calmodulin 1 (GeneID 801)
  CALM2; calmodulin 2 (GeneID 805)
  CALM3; calmodulin 3 (GeneID 808)
  CAMK1; calcium/calmodulin dependent protein kinase I (GeneID 8536)
  CAMK1D; calcium/calmodulin dependent protein kinase ID (GeneID 57118)
  CAMK1G; calcium/calmodulin dependent protein kinase IG (GeneID 57172)
  CAMK2A; calcium/calmodulin dependent protein kinase II alpha (GeneID 815)
  CAMK2B; calcium/calmodulin dependent protein kinase II beta (GeneID 816)
  CAMK2D; calcium/calmodulin dependent protein kinase II delta (GeneID 817)
  CAMK2G; calcium/calmodulin dependent protein kinase II gamma (GeneID 818)
  CAMK4; calcium/calmodulin dependent protein kinase IV (GeneID 814)
  CREB3; cAMP responsive element binding protein 3 (GeneID 10488)
  CREB1; cAMP responsive element binding protein 1 (GeneID 1385)
  ATF2; activating transcription factor 2 (GeneID 1386)
  ATF6B; activating transcription factor 6 beta (GeneID 1388)
  CREB3L4; cAMP responsive element binding protein 3 like 4 (GeneID 148327)
  ATF4; activating transcription factor 4 (GeneID 468)
  CREB3L2; cAMP responsive element binding protein 3 like 2 (GeneID 64764)
  CREB3L3; cAMP responsive element binding protein 3 like 3 (GeneID 84699)
  CREB3L1; cAMP responsive element binding protein 3 like 1 (GeneID 90993)
  CREB5; cAMP responsive element binding protein 5 (GeneID 9586)
  CYP11B2; cytochrome P450 family 11 subfamily B member 2 (GeneID 1585)

The network described above: Mutation-inactivated ATP1A1 to angiotensin-aldosterone signaling pathway
KEGG network element N00304, Homo sapiens
Type: Variant

## Network maps
  Renin-angiotensin-aldosterone signaling (nt06316)

## Diseases
  Primary aldosteronism (H01603)

## References
  Al-Salameh A et al. Overview of the genetic determinants of primary aldosteronism. Appl Clin Genet 7:67-79 (2014) doi:10.2147/TACG.S45620
  Beuschlein F et al. Somatic mutations in ATP1A1 and ATP2B3 lead to aldosterone-producing adenomas and secondary hypertension. Nat Genet 45:440-4, 444e1-2 (2013) doi:10.1038/ng.2550
  El Ghorayeb N et al. Role of ACTH and Other Hormones in the Regulation of Aldosterone Production in Primary Aldosteronism. Front Endocrinol (Lausanne) 7:72 (2016) doi:10.3389/fendo.2016.00072
